GMP biosynthesis in Campylobacter lari (strain RM2100 / D67 / ATCC BAA-1060)

Class: Purine metabolism

Sub-pathway: GMP from XMP (L-Gln route)
Step 1 of 1: GMP synthase [glutamine-hydrolyzing], gene guaA (Cla_0501), UniProt B9KFL4, EC 6.3.5.2
  XMP + L-glutamine + ATP + H2O = GMP + L-glutamate + AMP + diphosphate + 2 H(+) [RHEA:11680]
  Evidence for the pathway: by sequence model
